Type: protein
Organism: Homo sapiens

Targets:
1. [this protein] up-regulates mRNA_nuclear_export (phenotype) (indirect). PMID 11402034
2. [this protein] up-regulates the activity of NUP98 by binding. PMID 28221134
3. [this protein] up-regulates the activity of NfKb-p65/p50 (complex) by binding. PMID 30137501

Regulator: DHX9
Identifier: Q08211
Protein name: ATP-dependent RNA helicase A